Regulon: TPP regulon
Species: Haemophilus ducreyi 35000HP
Database: RegPrecise 3
Biological process: Thiamine biosynthesis
Effector: Thiamine pyrophosphate
Regulator family: RF00059
Regulog: TPP - Pasteurellales
Regulator type: RNA regulatory element
Size: 1 genes in 1 operons
Method: comparative genomics reconstruction; positions are relative to the first gene's start codon

Regulated operons:
- thiB. Element: TGTTCTCATTGGGGT... at -154 (score 62.6). Genes: thiB (HD0601): Thiamin ABC transporter, substrate-binding component.
